Relations of Homo sapiens SLC27A5 in HumanCyc, through Pathway Commons
These relations were computed from reaction records, so a cited paper may support only one of the underlying steps.

SLC27A5 catalyses a step that follows the step catalysed by AANAT [PMID 8661026, 10479480, 10722724, 10749848, 11980911, 13084583 and 4 more]; ABHD5; ACAA1 [PMID 6639941, 8584017]; ACAT1 [PMID 6639941, 8584017, 17371050]; ACAT2 [PMID 6639941, 7911016, 8584017, 9380443, 10479480, 10749848 and 6 more]; ACOT1 [PMID 10479480, 10749848, 11696000, 11980911, 15638818, 16423998 and 10 more]; ACOT12 [PMID 6109001, 10479480, 10749848, 11696000, 11980911, 15638818 and 17 more]; ACOT2 [PMID 16940157]; ACOT4 [PMID 16940157]; ACOT7 [PMID 10479480, 10749848, 11696000, 11980911, 15638818, 16423998 and 10 more]; ACOT8; ACOT9; AGPAT1 [PMID 838734, 9212163, 9461603, 10479480, 10749848, 11980911 and 13 more]; AGPAT2 [PMID 9212163, 9461603, 10479480, 10749848, 11980911, 15367102 and 12 more]; AGPAT3 [PMID 9212163, 9461603, 10479480, 10749848, 11980911, 12925777 and 13 more]; AGPAT4 [PMID 9212163, 9461603, 10479480, 10749848, 11980911, 15367102 and 12 more]; AGPAT5 [PMID 9212163, 9461603, 10479480, 10749848, 11980911, 15367102 and 13 more]; ALAS1 [PMID 2095458]; ALAS2 [PMID 2095458]; AWAT1; AWAT2 [PMID 10479480, 10749848, 11980911, 15220349, 15671038, 16106050 and 2 more]; BAAT [PMID 2037576, 8034703, 9153233, 10092594, 10479480, 10578051 and 18 more]; CERS1 [PMID 9872981, 10479480, 10749848, 11980911, 16100120, 16793762 and 9 more]; CERS2 [PMID 10479480, 10749848, 11980911, 16100120, 16793762, 18165233 and 9 more]; CERS3 [PMID 10479480, 10749848, 11980911, 16100120, 16793762, 18165233 and 9 more].
SLC27A5 catalyses a step that follows the step catalysed by CERS4 [PMID 10479480, 10749848, 11980911, 12912983, 16100120, 16793762 and 9 more]; CERS5 [PMID 10479480, 10749848, 11980911, 16100120, 16793762, 18165233 and 8 more]; CERS6 [PMID 10479480, 10749848, 11980911, 15823095, 16100120, 16793762 and 10 more]; CHAT [PMID 1339386, 10479480, 10749848, 10861222, 11980911, 16357361 and 3 more]; CLYBL [PMID 24334609]; COASY [PMID 10479480, 10749848, 11923312, 11980911, 11994049, 14514684 and 4 more]; CPT1A [PMID 44, 1988962, 3955080, 7551818, 7977144, 8214594 and 45 more]; CPT1B [PMID 44, 1988962, 3955080, 7551818, 7977144, 8214594 and 44 more]; CPT1C [PMID 44, 1988962, 3955080, 7551818, 7977144, 8214594 and 34 more]; CPT2 [PMID 44, 1528846, 1988962, 3955080, 7551818, 7977144 and 35 more]; CRAT [PMID 3759988, 6639941, 11257506, 12526798]; CROT [PMID 10486279]; DGAT1 [PMID 9756920, 10479480, 10749848, 11481335, 11672446, 11980911 and 6 more]; DGAT2 [PMID 9756920, 10479480, 10749848, 11481335, 11672446, 11980911 and 6 more]; DLAT [PMID 2198287]; ELOVL1 [PMID 6639941, 10479480, 10749848, 10970790, 11980911, 12371743 and 4 more]; ELOVL2 [PMID 10479480, 10749848, 11980911, 12371743, 20937905]; ELOVL4 [PMID 10479480, 10749848, 11138005, 11980911, 15189125, 16036915 and 6 more]; ELOVL5 [PMID 10479480, 10749848, 10970790, 11980911, 12371743, 20937905]; ELOVL6 [PMID 10479480, 10749848, 11567032, 11980911, 19505953, 20937905 and 1 more]; ELOVL7 [PMID 10479480, 10749848, 11980911, 19505953, 19826053, 20937905 and 1 more]; FAR1 [PMID 10479480, 10749848, 11980911, 15220348]; FAR2 [PMID 10479480, 10749848, 11980911, 15220348]; FASN [PMID 2669958, 7567999, 10479480, 10749848, 11756679, 11980911 and 8 more]; GCAT.
SLC27A5 catalyses a step that follows the step catalysed by GLYAT; GLYATL1; GLYATL2; GNPAT [PMID 8186247, 9459311, 9536089, 10479480, 10553003, 10749848 and 5 more]; GNPNAT1 [PMID 10479480, 10749848, 11980911, 16357361, 16868315, 17495600 and 2 more]; GPAM [PMID 10479480, 10749848, 11980911, 18238778, 18718904, 19336658]; GPAT2 [PMID 10479480, 10749848, 11980911, 18238778, 18718904, 19336658]; GPAT3 [PMID 9212163, 9461603, 10479480, 10749848, 11980911, 15367102 and 8 more]; GPAT4 [PMID 9212163, 9461603, 10479480, 10749848, 11980911, 15367102 and 14 more]; HGSNAT; HIBCH [PMID 8824301, 13457352, 16357361, 16868315, 17495600, 17901542]; HMGCR [PMID 1967820, 2991281, 6639941, 6833883, 10479480, 10698924 and 8 more]; HMGCS1 [PMID 1358203, 7913309, 10479480, 10749848, 11980911, 16357361 and 3 more]; HMGCS2 [PMID 1358203, 7893153, 16357361, 16868315, 17495600, 17901542]; KAT2A [PMID 29211711]; LCLAT1 [PMID 9212163, 9461603, 10479480, 10749848, 11980911, 15152008 and 10 more]; LPCAT1 [PMID 9212163, 9461603, 10479480, 10749848, 11980911, 15367102 and 14 more]; LPCAT2 [PMID 10479480, 10749848, 11980911, 16243729, 16704971, 16864775 and 4 more]; LPCAT3 [PMID 10479480, 10749848, 11980911, 16243729, 16704971, 16864775 and 7 more]; LPCAT4 [PMID 9212163, 9461603, 10479480, 10749848, 11980911, 15367102 and 17 more]; LRAT; MBOAT1 [PMID 10479480, 10749848, 11980911, 18195019, 18287005, 18458083 and 3 more]; MBOAT2 [PMID 10479480, 10749848, 11980911, 16243729, 16704971, 16864775 and 7 more]; MBOAT7 [PMID 10479480, 10749848, 11980911, 18094042, 18772128]; MOGAT1 [PMID 10479480, 10749848, 11980911, 12618427, 12824082, 14970677 and 5 more].
SLC27A5 catalyses a step that follows the step catalysed by MOGAT2 [PMID 10479480, 10749848, 11980911, 12618427, 12824082, 14970677 and 5 more]; MOGAT3 [PMID 10479480, 10749848, 11980911, 12618427, 12824082, 14970677 and 1 more]; NAA20 [PMID 18570629]; NAA25 [PMID 18570629]; NAGS [PMID 7126172]; NAT1 [PMID 9024171, 10479480, 10749848, 11980911, 19842618]; NAT2 [PMID 9024171, 10479480, 10749848, 11980911, 19842618]; NAT8; NMT1 [PMID 3006923, 7797518, 8124721, 8151761, 9353336, 9506952 and 4 more]; NMT2 [PMID 1548743, 3006923, 9353336, 9506952, 10479480, 10749848 and 3 more]; SAT1 [PMID 1985966, 7873553, 8360194, 10479480, 10749848, 11980911 and 6 more]; SAT2 [PMID 12803540, 16357361, 16868315, 17495600, 17901542]; SOAT1 [PMID 6639941, 8049197, 8407899, 9020103, 9756920, 9857049 and 12 more]; SOAT2 [PMID 8049197, 8407899, 9756920, 10438503, 10479480, 10749848 and 8 more]; SPTLC1 [PMID 9363775, 10479480, 10722674, 10749848, 11980911, 16357361 and 14 more]; SPTLC2 [PMID 9363775, 10479480, 10722674, 10749848, 11980911, 16357361 and 14 more]; SPTLC3 [PMID 9363775, 10479480, 10722674, 10749848, 11980911, 17023427 and 10 more]; SPTSSA [PMID 9363775, 10479480, 10722674, 10749848, 11980911, 17023427 and 10 more].
SLC27A5 catalyses a step that precedes the step catalysed by ACOX2; AK1 [PMID 16357361, 16868315, 17495600, 17901542]; AK2 [PMID 5484814, 6182143, 10479480, 10749848, 11980911]; AK3; AK4; AK5 [PMID 9434148, 10215863, 16357361, 16868315, 17495600, 17901542]; AK7 [PMID 16357361, 16868315, 17495600, 17901542]; AK8; AMACR [PMID 7649182]; AMPD1 [PMID 1400401, 1429593, 2345176, 9857047, 10479480, 10749848 and 5 more]; AMPD2 [PMID 1400401, 1429593, 2345176, 7646062, 9857047, 10479480 and 7 more]; AMPD3 [PMID 1400401, 1429593, 2345176, 9857047, 10479480, 10749848 and 5 more]; NT5C1A [PMID 8967393, 11133996]; NT5C1B [PMID 10479480, 10749848, 11690631, 11980911, 12750059]; NT5C2 [PMID 11133996, 16357361, 16868315, 17495600, 17901542]; NT5C3A; NT5E.
SLC27A5 controls consumption of (25R)-3alpha,7alpha,12alpha-trihydroxy-5beta-cholestan-26-oate; coenzyme A(4-) [PMID 6639941, 10479480, 10749848, 11980911, 16357361, 16868315 and 2 more].
SLC27A5 controls production of (25R)-3alpha,7alpha,12alpha-trihydroxy-5beta-cholestan-26-oyl-CoA(4-); adenosine 5'-monophosphate(2-) [PMID 10479480, 10749848, 11980911].